SynGO synapse annotation of Lrfn2
Organism: Mus musculus
Type: Gene Ontology causal activity model
Rationale: Abnormal spine and synapse shapes in LRFN2 KO mice. Experimental description: Methods Generation of Lrfn2 KO mice A BAC clone containing Lrfn2 was purchased from BACPAC resources of the Children's Hospital Oakland Research Institute. An Lrfn2 targeting vector was constructed to replace exon 2, which contains the ATG translation initiation codon, with a neomycin resistance gene cassette flanked by a loxP sequence (Neo). Homologous genomic DNA with the Neo cassette was joined with a diphtheria toxin-a cassette for negative selection. Linearized targeting vectors were electroporated into E14 ES cells, and homologous recombinants were isolated by G418 selection. The ES clones were screened by Southern blot analysis. Correctly targeted ES clones were injected into blastocysts of C57BL/6J mice, which were then used to produce chimeric mice. After confirmation of germline transmission, the Neo cassette was removed by crossing mice that had germline transmission with transgenic mice expressing Cre recombinase in germ cells.

Annotated activities:
1. activity of Lrfn2 [PMID 28604739]
   part of: regulation of postsynapse organization (occurs in hippocampal formation) [PMID 28604739]

Gene products: Lrfn2